MNXR104197: Chondroitin 6-sulfotransferase, Golgi apparatus

Reaction: 2 adenosine 3',5'-bisphosphate + Chondroitin sulfate E (GalNAc4,6diS-GlcA), precursor 2 = 2 3'-phosphoadenylyl sulfate + Chondroitin sulfate A (GalNAc4S-GlcA), B (IdoA2S-GalNAc4S), and E (GalNAc4,6diS-GlcA), precursor 1
Not balanced or not checked.
Compounds:
- adenosine 3',5'-bisphosphate (MNXM1103458; chebi:58343), C10H11N5O10P2, charge -4, SMILES NC1=NC=NC2=C1N=CN2[C@@H]1O[C@H](COP(=O)([O-])[O-])[C@@H](OP(=O)([O-])[O-])[C@H]1O
- Chondroitin sulfate E (GalNAc4,6diS-GlcA), precursor 2 (MNXM8414; biggM:cs_e_pre2)
- 3'-phosphoadenylyl sulfate (MNXM1104555; chebi:58339), C10H11N5O13P2S, charge -4, SMILES NC1=NC=NC2=C1N=CN2[C@@H]1O[C@H](COP(=O)([O-])OS(=O)(=O)[O-])[C@@H](OP(=O)([O-])[O-])[C@H]1O
- Chondroitin sulfate A (GalNAc4S-GlcA), B (IdoA2S-GalNAc4S), and E (GalNAc4,6diS-GlcA), precursor 1 (MNXM147450; biggM:cs_a_b_e_pre1)

The same reaction in each source database:
- BiGG S6T22g (Chondroitin 6-sulfotransferase, Golgi apparatus): 2 H+ + Chondroitin sulfate E (GalNAc4,6diS-GlcA), precursor 2 + 2 Adenosine 3',5'-bisphosphate = Chondroitin sulfate A (GalNAc4S-GlcA), B (IdoA2S-GalNAc4S), and E (GalNAc4,6diS-GlcA), precursor 1 + 2 3'-Phosphoadenylyl sulfate
